Organism: Homo sapiens
Source: CORUM
Cell line: human blood serum
Purification: coimmunoprecipitation; mass spectrometry studies of complexes; pull down; western blot
Reference: PMID 34639003

Subunits (2):
- BCHE (butyrylcholinesterase): Cholinesterase
- KRT6B (keratin 6B): Keratin, type II cytoskeletal 6B

Complex: BCHE-KRT6B complex
Butyrylcholinesterase (BChE), an enzyme existing mainly as a glycosylated soluble tetramer, plays an important role in the metabolism of many drugs. Binding studies revealed that BChE interacts with a number of proteins in the human serum. Pull-down studies showed that probably all detected keratin and the immune system proteins bind non-specifically, while proteins, i.e., ApoA-I, clusterin, vitronectin, and serum albumin, seem to bind more specifically to BChE protein (PMID: 34639003).
Functions: cholinesterase activity
Drugs: Tacrine was withdrawn from the market in 2013 due to its hepatotoxicity (PMID: 31311169).
